Curated chemical-gene interactions, Comparative Toxicogenomics Database
Organism: Homo sapiens

The compound results in increased expression of protein:
- ATG5, BECN1, GCLC, NFE2L2, NQO1, PPARG (PMID 36905866)

The compound results in increased expression of mRNA:
- CPT1A (PMID 36905866)

The compound results in increased lipidation of protein:
- MAP1LC3B (PMID 36905866)

Interactions in context:
- the compound inhibits the reaction [[Palmitic Acid co-treated with Oleic Acid] results in increased expression of ACACA mRNA] (PMID 36905866)
- the compound inhibits the reaction [[Palmitic Acid co-treated with Oleic Acid] results in decreased expression of ACOX1 mRNA] (PMID 36905866)
- the compound inhibits the reaction [[Palmitic Acid co-treated with Oleic Acid] results in decreased expression of ATG5 protein] (PMID 36905866)
- the compound inhibits the reaction [[Palmitic Acid co-treated with Oleic Acid] results in decreased expression of ATG7 protein] (PMID 36905866)
- the compound inhibits the reaction [[Palmitic Acid co-treated with Oleic Acid] results in decreased expression of CPT2 mRNA] (PMID 36905866)
- the compound inhibits the reaction [[Palmitic Acid co-treated with Oleic Acid] results in decreased expression of GCLC protein] (PMID 36905866)
- the compound inhibits the reaction [[Palmitic Acid co-treated with Oleic Acid] results in decreased expression of GCLM protein] (PMID 36905866)
- the compound inhibits the reaction [[Palmitic Acid co-treated with Oleic Acid] results in decreased expression of HMOX1 protein] (PMID 36905866)
- the compound inhibits the reaction [[Palmitic Acid co-treated with Oleic Acid] results in increased expression of KEAP1 protein] (PMID 36905866)
- the compound inhibits the reaction [[Palmitic Acid co-treated with Oleic Acid] results in decreased expression of NFE2L2 protein] (PMID 36905866)
- the compound results in increased expression of and affects the localization of NFE2L2 protein (PMID 36905866)
- the compound inhibits the reaction [[Palmitic Acid co-treated with Oleic Acid] results in decreased expression of NQO1 protein] (PMID 36905866)
- the compound inhibits the reaction [[Palmitic Acid co-treated with Oleic Acid] results in decreased expression of PPARG protein] (PMID 36905866)
- the compound inhibits the reaction [[Palmitic Acid co-treated with Oleic Acid] results in increased expression of SQSTM1 protein] (PMID 36905866)
- the compound inhibits the reaction [[Palmitic Acid co-treated with Oleic Acid] results in increased expression of SREBF1 mRNA] (PMID 36905866)
- the compound inhibits the reaction [[Palmitic Acid co-treated with Oleic Acid] results in increased expression of SREBF1 protein] (PMID 36905866)

Effects on cell and tissue processes:
- the compound inhibits the reaction [[Palmitic Acid co-treated with Oleic Acid] results in increased lipid droplet formation], in Hep G2 Cells (PMID 36905866)
- the compound affects protein import into nucleus, in Hep G2 Cells (PMID 36905866)
- [the compound affects protein import into nucleus] which results in increased import of NFE2L2 protein, in Hep G2 Cells (PMID 36905866)
- the compound inhibits the reaction [[[Palmitic Acid co-treated with Oleic Acid] affects protein import into nucleus] which results in increased import of NFE2L2 protein], in Hep G2 Cells (PMID 36905866)
- the compound inhibits the reaction [[[Palmitic Acid co-treated with Oleic Acid] affects reactive oxygen species metabolic process] which results in increased abundance of Reactive Oxygen Species], in Hep G2 Cells (PMID 36905866)
- the compound inhibits the reaction [[[Palmitic Acid co-treated with Oleic Acid] affects triglyceride metabolic process] which results in increased abundance of Triglycerides], in Hep G2 Cells (PMID 36905866)

Compound: Escin (MeSH D004928)
